Reaction: UDPglucose + Solasodine <-> UDP + Solasodine 3beta-D-glucoside (SABIO-RK)
MetaNetX Reaction: MNXR144306

Arabidopsis thaliana: sterol 3beta-glucosyltransferase (EC 2.4.1.173).
  UDPglucose + Solasodine => Solasodine 3beta-D-glucoside + UDP; rate law Michaelis-Menten; recombinant; pH 8, 37 °C; Km(Solasodine) 3e-06 M, Vmax 6.667e-12 mol s^-1 g^-1
Withania somnifera: sterol 3beta-glucosyltransferase (EC 2.4.1.173).
  UDPglucose + Solasodine => UDP + Solasodine 3beta-D-glucoside; rate law Michaelis-Menten; recombinant; pH 8, 37 °C; Vmax 8.333e-12 mol s^-1 g^-1, Km(Solasodine) 7e-06 M
Also curated for: Arabidopsis thaliana EC 2.4.1.173 sterol 3beta-glucosyltransferase (PMID 17324374); Withania somnifera EC 2.4.1.173 sterol 3beta-glucosyltransferase (PMID 17324374).